MNXR188005: reaction in the MetaNetX namespace

Reaction: H(+) + phosphocholine + 1-ALKENYL-2-ACYLGLYCEROL = 1-O-(alk-1-enyl)-2-O-acyl-sn-glycero-3-phosphocholine + H2O
Mass and charge balanced.

The same reaction in each source database:
- ModelSEED rxn48442: H2O + PLASMENYLCHOLINE = H+ + Phosphocholine + 1-ALKENYL-2-ACYLGLYCEROL
